A biochemical reaction

Equation
(Z)-2-Methyl-5-isopropylhexa-2,5-dienal + NAD+ + H2O <=> cis-2-Methyl-5-isopropylhexa-2,5-dienoic acid + NADH + H+

Compounds
H2O (C00001, H2O)
NAD+ (C00003, C21H28N7O14P2)
NADH (C00004, C21H29N7O14P2)
H+ (C00080, H)
(Z)-2-Methyl-5-isopropylhexa-2,5-dienal (C04435, C10H16O)
cis-2-Methyl-5-isopropylhexa-2,5-dienoic acid (C11944, C10H16O2)

Substrate-product pairs
NAD+ / NADH (RC00001)
(Z)-2-Methyl-5-isopropylhexa-2,5-dienal / cis-2-Methyl-5-isopropylhexa-2,5-dienoic acid (RC00254)

Pathways
Pinene, camphor and geraniol degradation (map00907)

Name of this reaction: cis-2-methyl-5-isopropylhexa-2,5-dienal dehydrogenase
KEGG reaction R06407

Enzymes
(EC 1.2.1.-)
